Candidate Homo sapiens genes, from OCR of the figure and alias matching: ALDH5A1

Caption: Metabolic pathway of glutamic acid in SSADH-deficient patients. The black bar indicates the deficient succinic semialdehyde dehydrogenase (SSADH) and the bold arrows show the metabolic pathway of glutamic acid in SSADH-deficient patients where GHB accumulates. Modified according to Gahr et al. and Pearl et al. .
Paper: Targeted screening of succinic semialdehyde dehydrogenase deficiency (SSADHD) employing an enzymatic assay for γ-hydroxybutyric acid (GHB) in biofluids. C. Wernli, et al. Mol Genet Metab Rep. 2017 Jun;11:81-89. PMC5470939, Fig. 1
Pathway figure: Metabolic pathway of glutamic acid in SSADH-deficient patients
